Lactose Synthesis
Source: PathBank, through Pathway Commons. Organism: Homo sapiens.
Genes (11): B4GALT1, CANT1, CMPK1, CMPK2, G6PC1, GALT, LALBA, NME2, SLC2A1, SLC35A2, UGP2
Small molecules (10): D-glucopyranose; D-glucopyranose 1-phosphate; UDP; UDP-D-glucose; UDP-alpha-D-galactose; UTP; alpha-D-galactose 1-phosphate; alpha-lactose; diphosphate(4-); uridine 5'-monophosphate
Pathway Commons derived these pairs by rule from the database's reactions. Any PMIDs belong to those reactions, and may not test the pair.

Network:
Each of B4GALT1, LALBA catalyses a step that precedes the step catalysed by CANT1.
CANT1 catalyses a step that precedes the step catalysed by SLC35A2.
CMPK1 catalyses a step that precedes the step catalysed by NME2 [PMID 3026468, 7050910, 9924799, 10462544, 11912132].
CMPK2 catalyses a step that precedes the step catalysed by NME2 [PMID 9924799].
G6PC1 catalyses a step that precedes the step catalysed by SLC2A1.
GALT catalyses a step that precedes the step catalysed by G6PC1, SLC35A2; UGP2 [PMID 1897530, 2011574, 5348606, 5427280, 8631325].
NME2 catalyses a step that precedes the step catalysed by UGP2 [PMID 8631325, 9119383, 9924799].
SLC2A1 catalyses a step that precedes the step catalysed by B4GALT1, LALBA [PMID 806951, 10759149, 11419947, 11947697, 15384581].
SLC35A2 catalyses a step that precedes the step catalysed by B4GALT1 [PMID 1903938, 3094506, 3144273, 8889805, 9010752, 9399569 and 8 more]; CMPK1 [PMID 8889805, 9010752, 9399569, 9562625, 10462544, 11784306 and 1 more]; CMPK2; LALBA [PMID 8889805, 9010752, 9399569, 9562625, 11419947, 11784306].
UGP2 catalyses a step that precedes the step catalysed by GALT [PMID 1897530, 2011574, 5348606, 5427280, 8198125, 8551426 and 2 more].
UDP-D-glucose is consumed under control of GALT.
UTP is consumed under control of UGP2.
D-glucopyranose 1-phosphate is consumed under control of G6PC1, GALT, UGP2.
uridine 5'-monophosphate is consumed under control of CMPK1, CMPK2.
UDP is consumed under control of CANT1, NME2.
alpha-D-galactose 1-phosphate is consumed under control of GALT [PMID 1897530, 2011574, 8198125, 8551426, 23583749].
D-glucopyranose is consumed under control of B4GALT1, LALBA [PMID 11419947, 11947697].
UDP-alpha-D-galactose is consumed under control of B4GALT1, GALT, LALBA.
Each of UDP-D-glucose, alpha-D-galactose 1-phosphate is used to produce D-glucopyranose 1-phosphate, UDP-alpha-D-galactose.
UTP is used to produce UDP-D-glucose, diphosphate(4-).
D-glucopyranose 1-phosphate is used to produce D-glucopyranose, UDP-D-glucose, alpha-D-galactose 1-phosphate, diphosphate(4-).
uridine 5'-monophosphate is used to produce UDP.
UDP is used to produce UTP, uridine 5'-monophosphate.
D-glucopyranose is used to produce UDP, alpha-lactose.
UDP-alpha-D-galactose is used to produce UDP, UDP-D-glucose, alpha-D-galactose 1-phosphate, alpha-lactose.
Each of B4GALT1, LALBA controls production of UDP, alpha-lactose.
CANT1 controls production of uridine 5'-monophosphate.
Each of CMPK1, CMPK2 controls production of UDP.
G6PC1 controls production of D-glucopyranose [PMID 8211187, 8407995, 9497333, 10078553, 11297555, 12370122 and 3 more].
GALT controls production of D-glucopyranose 1-phosphate, UDP-D-glucose, UDP-alpha-D-galactose, alpha-D-galactose 1-phosphate.
NME2 controls production of UTP.
UGP2 controls production of UDP-D-glucose, diphosphate(4-).
UDP-D-glucose reacts with alpha-D-galactose 1-phosphate.
UTP reacts with D-glucopyranose 1-phosphate.
Each of D-glucopyranose 1-phosphate, D-glucopyranose reacts with UDP-alpha-D-galactose.
SLC2A1 controls transport of the chemical D-glucopyranose [PMID 1701966, 2182619, 2656669, 3103217, 3170580, 3399500 and 24 more].
SLC35A2 controls transport of the chemical UDP-alpha-D-galactose, uridine 5'-monophosphate.
Found in complexes with one another: B4GALT1, LALBA.